Target: TAS2R9
Class: G protein-coupled receptor
Family: Taste 2 receptors
Genes: human TAS2R9

Ligands:
Approved drug: ofloxacin (agonist; pEC50 3.7; human; PMID 19092995)
Approved drug: pirenzepine (agonist; pEC50 2.7; human; PMID 19092995)
Approved drug: procainamide (agonist; pEC50 2.5; human; PMID 19092995)